Caption: Metabolic network diagram in response to drought stress in sunflower. a ABA synthesis and signalling pathways. b Starch sucrose metabolic pathway
Paper: Comparative transcriptome and coexpression network analysis reveals key pathways and hub candidate genes associated with sunflower (Helianthus annuus L.) drought tolerance. Huimin Shi, et al. BMC Plant Biol. 2024;24(NA). PMC10976745, F9
Pathway figure: Metabolic network diagram in response to drought stress in sunflower
